A glycan

Properties
  Mass: 892.8 (Cer)
  Composition: (Gal)1 (GalNAc)1 (Glc)1 (GlcNAc)1 (Man)1 (Cer)1

The glycan described above: IV3Gala-Ap4-Cer
KEGG glycan G01458
Also called: (Gal)1 (GalNAc)1 (Glc)1 (GlcNAc)1 (Man)1 (Cer)1

Cross-references
  CCSD
  GlyTouCan: G39785TO
  JCGGDB: JCGG-STR027507
  LipidBank: GSG2041
